MNXR186188: reaction in the MetaNetX namespace

Reaction: octadecanoyl-CoA (MNXM1104352) + 3 (S)-methylmalonyl-CoA (MNXM1107904) + 6 NADPH (MNXM738702) + ACP (MNXM740696) = 3 CO2 (MNXM13) + 6 NADP(+) (MNXM5) + 4 CoA (MNXM727276) + 3 H2O (WATER)
Not balanced or not checked.
Compounds:
- octadecanoyl-CoA (MNXM1104352; chebi:57394), C39H66N7O17P3S, charge -4, SMILES CCCCCCCCCCCCCCCCCC(=O)SCCNC(=O)CCNC(=O)[C@H](O)C(C)(C)COP(=O)([O-])OP(=O)([O-])OC[C@H]1O[C@@H](N2C=NC3=C2N=CN=C3N)[C@H](O)[C@@H]1OP(=O)([O-])[O-]
- (S)-methylmalonyl-CoA (MNXM1107904; chebi:57327), C25H35N7O19P3S, charge -5, SMILES C[C@@H](C(=O)[O-])C(=O)SCCNC(=O)CCNC(=O)[C@H](O)C(C)(C)COP(=O)([O-])OP(=O)([O-])OC[C@H]1O[C@@H](N2C=NC3=C2N=CN=C3N)[C@H](O)[C@@H]1OP(=O)([O-])[O-]
- NADPH (MNXM738702; chebi:57783), C21H26N7O17P3, charge -4, SMILES NC(=O)C1=CN([C@@H]2O[C@H](COP(=O)([O-])OP(=O)([O-])OC[C@H]3O[C@@H](N4C=NC5=C4N=CN=C5N)[C@H](OP(=O)([O-])[O-])[C@@H]3O)[C@@H](O)[C@H]2O)C=CC1
- ACP (MNXM740696; seedM:cpd11493)
- CO2 (MNXM13; chebi:16526), CO2, charge 0, SMILES O=C=O
- NADP(+) (MNXM5; chebi:58349), C21H25N7O17P3, charge -3, SMILES NC(=O)C1=CC=C[N+]([C@@H]2O[C@H](COP(=O)([O-])OP(=O)([O-])OC[C@H]3O[C@@H](N4C=NC5=C4N=CN=C5N)[C@H](OP(=O)([O-])[O-])[C@@H]3O)[C@@H](O)[C@H]2O)=C1
- CoA (MNXM727276; chebi:57287), C21H32N7O16P3S, charge -4, SMILES CC(C)(COP(=O)([O-])OP(=O)([O-])OC[C@H]1O[C@@H](N2C=NC3=C2N=CN=C3N)[C@H](O)[C@@H]1OP(=O)([O-])[O-])[C@@H](O)C(=O)NCCC(=O)NCCS
- H2O (WATER; mnx:WATER), H2O, charge 0, SMILES [H]O[H]

The same reaction in each source database:
- ModelSEED rxn45246: 6 NADPH + 9 H+ + strcoa + 3 D-methylmalonyl-CoA + ACP = 3 H2O + 6 NADP + 4 CoA + 3 CO2
